Organism: Homo sapiens
Source: HGNC, mainclass

Members (5):
1. ATP13A1, ATP13A2, ATP13A3, ATP13A4, ATP13A5

Category: ATPase orphan transporters